Mir370 (MGI:MGI:3619375)
GO-CAM causal activity model. Organism: Mus musculus.

Annotated activities:
- Mir370 acts causally upstream of or within cellular response to leukemia inhibitory factor [PMID 20439489]
- Mir370 acts causally upstream of or within negative regulation of gene expression (input Dnmt3a) [PMID 23399934]
- Mir370 acts causally upstream of or within ossification [PMID 25751060]
- Mir370 acts causally upstream of or within negative regulation of gene expression [PMID 23399934]